SynGO synapse annotation of Eif3i
Organism: Mus musculus
Type: Gene Ontology causal activity model
Rationale: The protein co-purifies with post-synaptic densities in a purification scheme starting from juvenile mouse hippocampus, and is identified by mass spectrometry. - The protein is listed in Sup.Table S12 tab "other fractions". 19/09/2018 Pim - Protein mentioned on row 2518 of Suppl.Table.12. Experimental description: "juvenile mouse hippocampus"
Gene products: Eif3i

Annotated activities:
1. activity of Eif3i [cell fractionation, mass spectrometry: PMID 25211037]
   occurs in: synapse (part of hippocampal formation) [PMID 25211037]